# Uridine
Organism: Mus musculus

Receptors in cell-cell communication lists:
1. Slc29a1 (Equilibrative nucleoside transporter 1): listed by MEBOCOST; metabolite transporter
2. Slc29a2 (Equilibrative nucleoside transporter 2): listed by MEBOCOST; metabolite transporter